OptFlux repository model Arabidopsis_core_model: sucrose synthesis, gluconeogenesis, glycolysis
Organism: Arabidopsis thaliana
3 reactions and 10 genes.

- Glyceraldehyde 3-phosphate <-> Dihydroxyacetone phosphate in the cytosol. TP isomerase (EC 5.3.1.1), encoded by 2*(TPI [AT3G55440] or TIM [AT2G21170]).
- Glyceraldehyde 3-phosphate + Dihydroxyacetone phosphate <-> Fructose 1,6-bisphosphate in the cytosol. FBP aldolase (EC 4.1.2.13), encoded by 4*(FBA7 [AT4G26520] or FBA5 [AT4G26530] or FBA8 [AT3G52930] or FBA6 [AT2G36460] or FBA4 [AT5G03690]).
- Fructose 1,6-bisphosphate + H2O, water -> Orthophosphate + Fructose 6-phosphate in the cytosol. FBPase_c (EC 3.1.3.11), encoded by 4*(FBP [AT1G43670]).